MNXR148923: dihydrosanguinarine,NADPH:oxygen oxidoreductase (10-hydroxylating)

Reaction: dihydrosanguinarine + H(+) + O2 + NADPH = 10-hydroxydihydrosanguinarine + NADP(+) + H2O
Mass and charge balanced.
Compounds:
- dihydrosanguinarine (MNXM1821; chebi:17209), C20H15NO4, charge 0, SMILES CN1CC2=C(C=CC3=C2OCO3)C2=CC=C3C=C4OCOC4=CC3=C21
- H(+) (MNXM1; mnx:PROTON), H, charge 1, SMILES [H+]
- O2 (MNXM735438; chebi:15379), O2, charge 0, SMILES O=O
- NADPH (MNXM738702; chebi:57783), C21H26N7O17P3, charge -4, SMILES NC(=O)C1=CN([C@@H]2O[C@H](COP(=O)([O-])OP(=O)([O-])OC[C@H]3O[C@@H](N4C=NC5=C4N=CN=C5N)[C@H](OP(=O)([O-])[O-])[C@@H]3O)[C@@H](O)[C@H]2O)C=CC1
- 10-hydroxydihydrosanguinarine (MNXM2311; chebi:15878), C20H15NO5, charge 0, SMILES CN1CC2=C(C(O)=CC3=C2OCO3)C2=C1C1=CC3=C(C=C1C=C2)OCO3
- NADP(+) (MNXM5; chebi:58349), C21H25N7O17P3, charge -3, SMILES NC(=O)C1=CC=C[N+]([C@@H]2O[C@H](COP(=O)([O-])OP(=O)([O-])OC[C@H]3O[C@@H](N4C=NC5=C4N=CN=C5N)[C@H](OP(=O)([O-])[O-])[C@@H]3O)[C@@H](O)[C@H]2O)=C1
- H2O (WATER; mnx:WATER), H2O, charge 0, SMILES [H]O[H]
EC numbers: 1.14.13.56 (Transferred entry: 1.14.14.100)

The same reaction in each source database:
- ModelSEED rxn03217 (dihydrosanguinarine,NADPH:oxygen oxidoreductase (10-hydroxylating); R04702; dihydrosanguinarine 10-hydroxylase; dihydrosanguinarine 10-monooxygenase): NADPH + O2 + H+ + Dihydrosanguinarine = H2O + NADP + 10-Hydroxydihydrosanguinarine
- ModelSEED rxn17087 (dihydrosanguinarine 10-monooxygenase; 1.14.13.56-RXN.v; dihydrosanguinarine 10-hydroxylase; dihydrosanguinarine,NADPH:oxygen oxidoreductase (10-hydroxylating)): NADPH + O2 + H+ + Dihydrosanguinarine = H2O + NADP + 10-Hydroxydihydrosanguinarine
